# Fut7, fucosyltransferase 7 (alpha (1,3) fucosyltransferase) (Rattus norvegicus)

Lipid-related gene in the LIPID MAPS Proteome Database (LMP013144). Gene ID 296564. UniProt Q712G6.

Alternate names: alpha-(1,3)-fucosyltransferase 7; fucosyltransferase VII; alpha (1,3) fucosyltransferase;
Map Location: 3p13
Summary: mouse homolog is an alpha(1,3)fucosyltransferase; may have a role in E- and P-selectin ligand expression in leukocytes [RGD, Feb 2006]
Similarity: Belongs to the glycosyltransferase 10 family
Subcellular Location: Golgi apparatus, Golgi stack membrane ; Single-pass type II membrane protein .
KEGG pathways: Glycosphingolipid biosynthesis - lacto and neolacto series; Metabolic pathways; Other types of O-glycan biosynthesis
GO function: fucosyltransferase activity (IEA)
GO process: CD4-positive, CD25-positive, alpha-beta regulatory T cell differentiation (IEA); leukocyte migration involved in immune response (IEA); protein glycosylation (IEA)
GO component: Golgi cisterna membrane (IEA); integral component of membrane (IEA)
Domains: Glycosyl transferase, family 10